Organism: Saccharomyces cerevisiae
Category: Metabolite Pathway / Metabolic

Summary
Lysolipids such as lysophosphatidylethanolamine, lysophosphatidylcholine, lysophosphatidylserine and lysophosphatidylinositol get transported into the cell through a phospholipid ATPase. Once in the cytosol they are incorporated into the ER membrane through a Ale1p transport membrane where phosphatidylcholine is generated.

Proteins
Glycerophosphodiester phosphodiesterase GDE1 (GDE1, Q02979); diacylglycerol cholinephosphotransferase (CPT1, P17898); Lysophospholipase NTE1 (NTE1, Q04958); Choline kinase (CKI1, P20485); Choline-phosphate cytidylyltransferase (PCT1, P13259); Phosphatidyl-N-methylethanolamine N-methyltransferase (OPI3, P05375); Phosphatidylethanolamine N-methyltransferase (CHO2, P05374); Phospholipid-transporting ATPase DNF2 (DNF2, Q12675); Phospholipid-transporting ATPase DNF1 (DNF1, P32660); Ale1p acyltransferase; Alkylphosphocholine resistance protein LEM3 (LEM3, P42838)

Metabolites
Adenosine diphosphate; Adenosine triphosphate; CDP-Choline; Choline; Cytidine monophosphate; Cytidine triphosphate; DG(14:0/14:0/0:0); Glycerol 3-phosphate; Glycerophosphocholine; Hydrogen Ion; Lyso-PI(0:0/14:0); Lyso-PI(14:0/0:0); Lyso-PS(0:0/14:0); Lyso-PS(14:0/0:0); LysoPC(14:0/0:0); LysoPE(14:0/0:0); PC(14:0/14:0); PE(14:0/14:0); PE-NMe(14:0/14:0); PE-NMe2(14:0/14:0); PI(14:0/14:0); PS(14:0/14:0); Phosphate; Phosphorylcholine; Pyrophosphate; S-Adenosylhomocysteine; S-Adenosylmethionine; Water; a carboxylate

Reactions and transport
1. Adenosine triphosphate [Cytosol] + Water [Cytosol] + Lyso-PI(0:0/14:0) [Extracellular Space] + Adenosine triphosphate [Cytosol] + Water [Cytosol] + Lyso-PI(0:0/16:0) [Extracellular Space] + Adenosine triphosphate [Cytosol] + Water [Cytosol] + Lyso-PI(0:0/10:0) [Extracellular Space] + Adenosine triphosphate [Cytosol] + Water [Cytosol] + Lyso-PI(0:0/16:1(9Z)) [Extracellular Space] + Adenosine triphosphate [Cytosol] + Water [Cytosol] + Lyso-PI(0:0/16:1(11Z)) [Extracellular Space] + Adenosine triphosphate [Cytosol] + Water [Cytosol] + Lyso-PI(0:0/18:0) [Extracellular Space] + Adenosine triphosphate [Cytosol] + Water [Cytosol] + Lyso-PI(0:0/18:1(9Z)) [Extracellular Space] + Adenosine triphosphate [Cytosol] + Water [Cytosol] + Lyso-PI(0:0/18:2(9Z,11Z)) [Extracellular Space] + Adenosine triphosphate [Cytosol] + Water [Cytosol] + Lyso-PI(0:0/20:4(5Z,8Z,11Z,14Z)) [Extracellular Space] => Adenosine diphosphate [Cytosol] + Phosphate [Cytosol] + Lyso-PI(0:0/14:0) [Cytosol] + Adenosine diphosphate [Cytosol] + Phosphate [Cytosol] + Lyso-PI(0:0/16:0) [Cytosol] + Adenosine diphosphate [Cytosol] + Phosphate [Cytosol] + Lyso-PI(0:0/10:0) [Cytosol] + Adenosine diphosphate [Cytosol] + Phosphate [Cytosol] + Lyso-PI(0:0/16:1(9Z)) [Cytosol] + Adenosine diphosphate [Cytosol] + Phosphate [Cytosol] + Lyso-PI(0:0/16:1(11Z)) [Cytosol] + Adenosine diphosphate [Cytosol] + Phosphate [Cytosol] + Lyso-PI(0:0/18:0) [Cytosol] + Adenosine diphosphate [Cytosol] + Phosphate [Cytosol] + Lyso-PI(0:0/18:1(9Z)) [Cytosol] + Adenosine diphosphate [Cytosol] + Phosphate [Cytosol] + Lyso-PI(0:0/18:2(9Z,11Z)) [Cytosol] + Adenosine diphosphate [Cytosol] + Phosphate [Cytosol] + Lyso-PI(0:0/20:4(5Z,8Z,11Z,14Z)) [Cytosol]; catalyst: Phospholipid-transporting ATPase (DNF2, LEM3, DNF1) in Cell Membrane
2. Lyso-PI(0:0/14:0) [Cytosol] + Lyso-PI(0:0/16:0) [Cytosol] + Lyso-PI(0:0/10:0) [Cytosol] + Lyso-PI(0:0/16:1(9Z)) [Cytosol] + Lyso-PI(0:0/16:1(11Z)) [Cytosol] + Lyso-PI(0:0/18:0) [Cytosol] + Lyso-PI(0:0/18:1(9Z)) [Cytosol] + Lyso-PI(0:0/18:2(9Z,11Z)) [Cytosol] + Lyso-PI(0:0/20:4(5Z,8Z,11Z,14Z)) [Cytosol] => PI(14:0/14:0) [Endoplasmic Reticulum] + PI(16:0/16:0) [Endoplasmic Reticulum] + PI(10:0/10:0) [Endoplasmic Reticulum] + PI(16:1(9Z)/16:1(9Z)) [Endoplasmic Reticulum] + PI(16:1(11Z)/16:1(11Z)) [Endoplasmic Reticulum] + PI(18:0/18:0) [Endoplasmic Reticulum] + PI(18:1(9Z)/18:1(9Z)) [Endoplasmic Reticulum] + PI(14:0/14:0) [Endoplasmic Reticulum] + PI(14:0/14:0) [Endoplasmic Reticulum]; catalyst: Ale1p acyltransferase in Endoplasmic Reticulum Membrane
3. Lyso-PS(0:0/14:0) [Extracellular Space] + Adenosine triphosphate [Cytosol] + Water [Cytosol] + Lyso-PS(0:0/16:0) [Extracellular Space] + Adenosine triphosphate [Cytosol] + Water [Cytosol] + Lyso-PS(0:0/10:0) [Extracellular Space] + Adenosine triphosphate [Cytosol] + Water [Cytosol] + Lyso-PS(0:0/16:1(9Z)) [Extracellular Space] + Adenosine triphosphate [Cytosol] + Water [Cytosol] + Lyso-PS(0:0/16:1(11Z)) [Extracellular Space] + Adenosine triphosphate [Cytosol] + Water [Cytosol] + Lyso-PS(0:0/18:0) [Extracellular Space] + Adenosine triphosphate [Cytosol] + Water [Cytosol] + Lyso-PS(0:0/18:1(9Z)) [Extracellular Space] + Adenosine triphosphate [Cytosol] + Water [Cytosol] + Lyso-PS(0:0/18:2(9Z,11Z)) [Extracellular Space] + Adenosine triphosphate [Cytosol] + Water [Cytosol] + Lyso-PS(0:0/20:4(5Z,8Z,11Z,14Z)) [Extracellular Space] + Adenosine triphosphate [Cytosol] + Water [Cytosol] => Lyso-PS(0:0/14:0) [Cytosol] + Adenosine diphosphate [Cytosol] + Phosphate [Cytosol] + Lyso-PS(0:0/16:0) [Cytosol] + Adenosine diphosphate [Cytosol] + Phosphate [Cytosol] + Lyso-PS(0:0/10:0) [Cytosol] + Adenosine diphosphate [Cytosol] + Phosphate [Cytosol] + Lyso-PS(0:0/16:1(9Z)) [Cytosol] + Adenosine diphosphate [Cytosol] + Phosphate [Cytosol] + Lyso-PS(0:0/16:1(11Z)) [Cytosol] + Adenosine diphosphate [Cytosol] + Phosphate [Cytosol] + Lyso-PS(0:0/18:0) [Cytosol] + Adenosine diphosphate [Cytosol] + Phosphate [Cytosol] + Lyso-PS(0:0/18:1(9Z)) [Cytosol] + Adenosine diphosphate [Cytosol] + Phosphate [Cytosol] + Lyso-PS(0:0/18:2(9Z,11Z)) [Cytosol] + Adenosine diphosphate [Cytosol] + Phosphate [Cytosol] + Lyso-PS(0:0/20:4(5Z,8Z,11Z,14Z)) [Cytosol] + Adenosine diphosphate [Cytosol] + Phosphate [Cytosol]; catalyst: Phospholipid-transporting ATPase (DNF2, LEM3, DNF1) in Cell Membrane
4. Lyso-PS(0:0/14:0) [Cytosol] + Lyso-PS(0:0/16:0) [Cytosol] + Lyso-PS(0:0/16:0) [Cytosol] + Lyso-PS(0:0/10:0) [Cytosol] + Lyso-PS(0:0/16:1(9Z)) [Cytosol] + Lyso-PS(0:0/16:1(11Z)) [Cytosol] + Lyso-PS(0:0/18:0) [Cytosol] + Lyso-PS(0:0/18:1(9Z)) [Cytosol] + Lyso-PS(0:0/18:2(9Z,11Z)) [Cytosol] + Lyso-PS(0:0/20:4(5Z,8Z,11Z,14Z)) [Cytosol] => PS(14:0/14:0) [Endoplasmic Reticulum] + PS(14:0/14:0) [Endoplasmic Reticulum] + PS(16:0/16:0) [Endoplasmic Reticulum] + PS(10:0/10:0) [Endoplasmic Reticulum] + PS(16:1(9Z)/16:1(9Z)) [Endoplasmic Reticulum] + PS(16:1(11Z)/16:1(11Z)) [Endoplasmic Reticulum] + PS(18:0/18:0) [Endoplasmic Reticulum] + PS(18:1(9Z)/18:1(9Z)) [Endoplasmic Reticulum] + PS(14:0/14:0) [Endoplasmic Reticulum] + PS(20:4(5Z,8Z,11Z,14Z)/20:4(5Z,8Z,11Z,14Z)) [Endoplasmic Reticulum]; catalyst: Ale1p acyltransferase in Endoplasmic Reticulum Membrane
5. Lyso-PI(14:0/0:0) [Extracellular Space] + Adenosine triphosphate [Cytosol] + Water [Cytosol] + Lyso-PI(16:0/0:0) [Extracellular Space] + Adenosine triphosphate [Cytosol] + Water [Cytosol] + Lyso-PI(10:0/0:0) [Extracellular Space] + Adenosine triphosphate [Cytosol] + Water [Cytosol] + Lyso-PI(16:1(9Z)/0:0) [Extracellular Space] + Adenosine triphosphate [Cytosol] + Water [Cytosol] + Lyso-PI(16:1(11Z)/0:0) [Extracellular Space] + Adenosine triphosphate [Cytosol] + Water [Cytosol] + Lyso-PI(18:0/0:0) [Extracellular Space] + Adenosine triphosphate [Cytosol] + Water [Cytosol] + Lyso-PI(18:1(9Z)/0:0) [Extracellular Space] + Adenosine triphosphate [Cytosol] + Water [Cytosol] + Lyso-PI(18:2(9Z,11Z)/0:0) [Extracellular Space] + Adenosine triphosphate [Cytosol] + Water [Cytosol] + Lyso-PI(20:4(5Z,8Z,11Z,14Z)/0:0) [Extracellular Space] + Adenosine triphosphate [Cytosol] + Water [Cytosol] => Lyso-PI(14:0/0:0) [Cytosol] + Adenosine diphosphate [Cytosol] + Phosphate [Cytosol] + Lyso-PI(16:0/0:0) [Cytosol] + Adenosine diphosphate [Cytosol] + Phosphate [Cytosol] + Lyso-PI(10:0/0:0) [Cytosol] + Adenosine diphosphate [Cytosol] + Phosphate [Cytosol] + Lyso-PI(16:1(9Z)/0:0) [Cytosol] + Adenosine diphosphate [Cytosol] + Phosphate [Cytosol] + Lyso-PI(16:1(11Z)/0:0) [Cytosol] + Adenosine diphosphate [Cytosol] + Phosphate [Cytosol] + Lyso-PI(18:0/0:0) [Cytosol] + Adenosine diphosphate [Cytosol] + Phosphate [Cytosol] + Lyso-PI(18:1(9Z)/0:0) [Cytosol] + Adenosine diphosphate [Cytosol] + Phosphate [Cytosol] + Lyso-PI(18:2(9Z,11Z)/0:0) [Cytosol] + Adenosine diphosphate [Cytosol] + Phosphate [Cytosol] + Lyso-PI(20:4(5Z,8Z,11Z,14Z)/0:0) [Cytosol] + Adenosine diphosphate [Cytosol] + Phosphate [Cytosol]; catalyst: Phospholipid-transporting ATPase (DNF2, LEM3, DNF1) in Cell Membrane
6. Lyso-PI(14:0/0:0) [Cytosol] + Lyso-PI(16:0/0:0) [Cytosol] + Lyso-PI(10:0/0:0) [Cytosol] + Lyso-PI(16:1(9Z)/0:0) [Cytosol] + Lyso-PI(16:1(11Z)/0:0) [Cytosol] + Lyso-PI(18:0/0:0) [Cytosol] + Lyso-PI(18:1(9Z)/0:0) [Cytosol] + Lyso-PI(18:2(9Z,11Z)/0:0) [Cytosol] + Lyso-PI(20:4(5Z,8Z,11Z,14Z)/0:0) [Cytosol] => PI(14:0/14:0) [Endoplasmic Reticulum] + PI(16:0/16:0) [Endoplasmic Reticulum] + PI(10:0/10:0) [Endoplasmic Reticulum] + PI(16:1(9Z)/16:1(9Z)) [Endoplasmic Reticulum] + PI(16:1(11Z)/16:1(11Z)) [Endoplasmic Reticulum] + PI(18:0/18:0) [Endoplasmic Reticulum] + PI(18:1(9Z)/18:1(9Z)) [Endoplasmic Reticulum] + PI(14:0/14:0) [Endoplasmic Reticulum] + PI(14:0/14:0) [Endoplasmic Reticulum]; catalyst: Ale1p acyltransferase in Endoplasmic Reticulum Membrane
7. Adenosine triphosphate [Extracellular Space] + Water [Cytosol] + Lyso-PS(14:0/0:0) [Cytosol] + Adenosine triphosphate [Extracellular Space] + Water [Cytosol] + Lyso-PS(16:0/0:0) [Cytosol] + Adenosine triphosphate [Extracellular Space] + Water [Cytosol] + Lyso-PS(10:0/0:0) [Cytosol] + Adenosine triphosphate [Extracellular Space] + Water [Cytosol] + Lyso-PS(16:1(9Z)/0:0) [Cytosol] + Adenosine triphosphate [Extracellular Space] + Water [Cytosol] + Lyso-PS(16:1(11Z)/0:0) [Cytosol] + Adenosine triphosphate [Extracellular Space] + Water [Cytosol] + Lyso-PS(18:0/0:0) [Cytosol] + Adenosine triphosphate [Extracellular Space] + Water [Cytosol] + Lyso-PS(18:1(9Z)/0:0) [Cytosol] + Adenosine triphosphate [Extracellular Space] + Water [Cytosol] + Lyso-PS(18:2(9Z,11Z)/0:0) [Cytosol] + Adenosine triphosphate [Extracellular Space] + Water [Cytosol] + Lyso-PS(20:4(5Z,8Z,11Z,14Z)/0:0) [Cytosol] => Adenosine diphosphate [Cytosol] + Phosphate [Cytosol] + Lyso-PS(14:0/0:0) [Cytosol] + Adenosine diphosphate [Cytosol] + Phosphate [Cytosol] + Lyso-PS(16:0/0:0) [Cytosol] + Adenosine diphosphate [Cytosol] + Phosphate [Cytosol] + Lyso-PS(10:0/0:0) [Cytosol] + Adenosine diphosphate [Cytosol] + Phosphate [Cytosol] + Lyso-PS(16:1(9Z)/0:0) [Cytosol] + Adenosine diphosphate [Cytosol] + Phosphate [Cytosol] + Lyso-PS(16:1(11Z)/0:0) [Cytosol] + Adenosine diphosphate [Cytosol] + Phosphate [Cytosol] + Lyso-PS(18:0/0:0) [Cytosol] + Adenosine diphosphate [Cytosol] + Phosphate [Cytosol] + Lyso-PS(18:1(9Z)/0:0) [Cytosol] + Adenosine diphosphate [Cytosol] + Phosphate [Cytosol] + Lyso-PS(18:2(9Z,11Z)/0:0) [Cytosol] + Adenosine diphosphate [Cytosol] + Phosphate [Cytosol] + Lyso-PS(20:4(5Z,8Z,11Z,14Z)/0:0) [Cytosol]; catalyst: Phospholipid-transporting ATPase (DNF2, LEM3, DNF1) in Cell Membrane
8. 2 Lyso-PS(14:0/0:0) [Cytosol] + 2 Lyso-PS(16:0/0:0) [Cytosol] + 2 Lyso-PS(16:0/0:0) [Cytosol] + 2 Lyso-PS(10:0/0:0) [Cytosol] + 2 Lyso-PS(16:1(9Z)/0:0) [Cytosol] + 2 Lyso-PS(16:1(11Z)/0:0) [Cytosol] + 2 Lyso-PS(18:0/0:0) [Cytosol] + 2 Lyso-PS(18:1(9Z)/0:0) [Cytosol] + 2 Lyso-PS(18:2(9Z,11Z)/0:0) [Cytosol] + 2 Lyso-PS(20:4(5Z,8Z,11Z,14Z)/0:0) [Cytosol] => PS(14:0/14:0) [Endoplasmic Reticulum] + PS(14:0/14:0) [Endoplasmic Reticulum] + PS(16:0/16:0) [Endoplasmic Reticulum] + PS(10:0/10:0) [Endoplasmic Reticulum] + PS(16:1(9Z)/16:1(9Z)) [Endoplasmic Reticulum] + PS(16:1(11Z)/16:1(11Z)) [Endoplasmic Reticulum] + PS(18:0/18:0) [Endoplasmic Reticulum] + PS(18:1(9Z)/18:1(9Z)) [Endoplasmic Reticulum] + PS(14:0/14:0) [Endoplasmic Reticulum] + PS(20:4(5Z,8Z,11Z,14Z)/20:4(5Z,8Z,11Z,14Z)) [Endoplasmic Reticulum]; catalyst: Ale1p acyltransferase in Endoplasmic Reticulum
9. Adenosine triphosphate [Extracellular Space] + Water [Extracellular Space] + LysoPC(14:0/0:0) [Extracellular Space] + Adenosine triphosphate [Extracellular Space] + Water [Extracellular Space] + LysoPC(16:0/0:0) [Extracellular Space] + Adenosine triphosphate [Extracellular Space] + Water [Extracellular Space] + LysoPC(10:0) [Extracellular Space] + Adenosine triphosphate [Extracellular Space] + Water [Extracellular Space] + LysoPC(16:1(9Z)/0:0) [Extracellular Space] + Adenosine triphosphate [Extracellular Space] + Water [Extracellular Space] + LysoPC(18:0/0:0) [Extracellular Space] + Adenosine triphosphate [Extracellular Space] + Water [Extracellular Space] + LysoPC(18:1(9Z)/0:0) [Extracellular Space] + Adenosine triphosphate [Extracellular Space] + Water [Extracellular Space] + LysoPC(20:4(5Z,8Z,11Z,14Z)/0:0) [Extracellular Space] => Adenosine diphosphate [Cytosol] + Phosphate [Cytosol] + LysoPC(14:0/0:0) [Cytosol] + Adenosine diphosphate [Cytosol] + Phosphate [Cytosol] + LysoPC(16:0/0:0) [Cytosol] + Adenosine diphosphate [Cytosol] + Phosphate [Cytosol] + LysoPC(10:0) [Cytosol] + Adenosine diphosphate [Cytosol] + Phosphate [Cytosol] + LysoPC(16:1(9Z)/0:0) [Cytosol] + Adenosine diphosphate [Cytosol] + Phosphate [Cytosol] + LysoPC(18:0/0:0) [Cytosol] + Adenosine diphosphate [Cytosol] + Phosphate [Cytosol] + LysoPC(18:1(9Z)/0:0) [Cytosol] + Adenosine diphosphate [Cytosol] + Phosphate [Cytosol] + LysoPC(20:4(5Z,8Z,11Z,14Z)/0:0) [Cytosol]; catalyst: Phospholipid-transporting ATPase (DNF2, LEM3, DNF1) in Cell Membrane
10. LysoPC(14:0/0:0) => PC(14:0/14:0); catalyst: Ale1p acyltransferase
11. Water + LysoPC(14:0/0:0) => a carboxylate + Glycerophosphocholine; catalyst: Lysophospholipase NTE1 (NTE1); EC 3.1.1.5
12. Water + Glycerophosphocholine => Hydrogen Ion + Choline + Glycerol 3-phosphate; catalyst: Glycerophosphodiester phosphodiesterase GDE1 (GDE1); EC 3.1.4.46
13. Choline + Adenosine triphosphate => Adenosine diphosphate + Hydrogen Ion + Phosphorylcholine; catalyst: Choline kinase (CKI1); EC 2.7.1.32
14. Cytidine triphosphate + Hydrogen Ion + Phosphorylcholine => CDP-Choline + Pyrophosphate; catalyst: Choline-phosphate cytidylyltransferase (PCT1); EC 2.7.7.15
15. DG(14:0/14:0/0:0) + CDP-Choline => Cytidine monophosphate + Hydrogen Ion + PC(14:0/14:0); catalyst: diacylglycerol cholinephosphotransferase (CPT1); in Endoplasmic Reticulum
16. Adenosine triphosphate [Extracellular Space] + Water [Extracellular Space] + LysoPE(14:0/0:0) [Extracellular Space] + Adenosine triphosphate [Extracellular Space] + Water [Extracellular Space] + LysoPE(16:0/0:0) [Extracellular Space] + Adenosine triphosphate [Extracellular Space] + Water [Extracellular Space] + LysoPE(10:0/0:0) [Extracellular Space] + Adenosine triphosphate [Extracellular Space] + Water [Extracellular Space] + LysoPE(16:1(9Z)/0:0) [Extracellular Space] + Adenosine triphosphate [Extracellular Space] + Water [Extracellular Space] + LysoPE(18:0/0:0) [Extracellular Space] + Adenosine triphosphate [Extracellular Space] + Water [Extracellular Space] + LysoPE(18:1(9Z)/0:0) [Extracellular Space] + Adenosine triphosphate [Extracellular Space] + Water [Extracellular Space] + LysoPE(20:4(5Z,8Z,11Z,14Z)/0:0) [Extracellular Space] => Adenosine diphosphate [Cytosol] + Phosphate [Cytosol] + LysoPE(14:0/0:0) [Cytosol] + Adenosine diphosphate [Cytosol] + Phosphate [Cytosol] + LysoPE(16:0/0:0) [Cytosol] + Adenosine diphosphate [Cytosol] + Phosphate [Cytosol] + LysoPE(10:0/0:0) [Cytosol] + Adenosine diphosphate [Cytosol] + Phosphate [Cytosol] + LysoPE(16:1(9Z)/0:0) [Cytosol] + Adenosine diphosphate [Cytosol] + Phosphate [Cytosol] + LysoPE(18:0/0:0) [Cytosol] + Adenosine diphosphate [Cytosol] + Phosphate [Cytosol] + LysoPE(18:1(9Z)/0:0) [Cytosol] + Adenosine diphosphate [Cytosol] + Phosphate [Cytosol] + LysoPE(20:4(5Z,8Z,11Z,14Z)/0:0) [Cytosol]; catalyst: Phospholipid-transporting ATPase (DNF2, LEM3, DNF1) in Cell Membrane
17. LysoPE(14:0/0:0) [Cytosol] + LysoPE(16:0/0:0) [Cytosol] + LysoPE(10:0/0:0) [Cytosol] + LysoPE(16:1(9Z)/0:0) [Cytosol] + LysoPE(14:0/0:0) [Cytosol] + LysoPE(18:0/0:0) [Cytosol] + LysoPE(18:1(9Z)/0:0) [Cytosol] + LysoPE(14:0/0:0) [Cytosol] + LysoPE(20:4(5Z,8Z,11Z,14Z)/0:0) [Cytosol] => PE(14:0/14:0) [Mitochondrion] + PE(16:0/16:0) [Mitochondrion] + PE(10:0/10:0) [Mitochondrion] + PE(16:1(9Z)/16:1(9Z)) [Mitochondrion] + PE(16:1(11Z)/16:1(11Z)) [Mitochondrion] + PE(18:0/18:0) [Mitochondrion] + PE(18:1(9Z)/18:1(9Z)) [Mitochondrion] + PE(18:2(9Z,11Z)/18:2(9Z,11Z)) [Mitochondrion] + PE(20:4(5Z,8Z,11Z,14Z)/20:4(5Z,8Z,11Z,14Z)) [Mitochondrion]; catalyst: Ale1p acyltransferase in Mitochondrial Inner Membrane
18. PE(14:0/14:0) + S-Adenosylmethionine => PE-NMe(14:0/14:0) + S-Adenosylhomocysteine + Hydrogen Ion; catalyst: Phosphatidylethanolamine N-methyltransferase (CHO2); EC 2.1.1.17; in Endoplasmic Reticulum Membrane
19. PE-NMe(14:0/14:0) + S-Adenosylmethionine => S-Adenosylhomocysteine + PE-NMe2(14:0/14:0) + Hydrogen Ion; catalyst: Phosphatidyl-N-methylethanolamine N-methyltransferase (OPI3); EC 2.1.1.17,2.1.1.71; in Endoplasmic Reticulum Membrane
20. S-Adenosylmethionine + PE-NMe2(14:0/14:0) => S-Adenosylhomocysteine + PC(14:0/14:0) + Hydrogen Ion; catalyst: Phosphatidyl-N-methylethanolamine N-methyltransferase (OPI3); in Endoplasmic Reticulum Membrane

References
PMID 17951629, PMID 9169872, PMID 24374639, PMID 16847258, PMID 9169873, PMID 14562106, PMID 14562095, PMID 9169875, PMID 2536698, PMID 9169871

Pathway: Lysolipid Incorporation into ER (SMP0002425, PW002532)